Phospholipids are membrane components. In addition to providing the membrane matrix, phospholipids are also involved in synthesizing several types of surface molecules. The phosphoethanolamine head groups of phosphatidylethanolamine are transferred and attached to the lipopolysaccharide (LPS) core sugars and to periplasmic membrane-derived oligosaccharides (MDO). The head group of phosphatidylglycerol is used for modifying various lipoproteins and MDO. The entire molecule is used in the synthesis of cardiolipin.
The major phospholipids of E. coli are phosphatidylethanolamine (PE), phosphatidylglycerol(PG) and cardiolipin. All phospholipids contain sn-glycerol-3-phosphate esterified with fatty acids at the sn-1 and sn-2 positions.

The genes that code for the enzymes of glycerophospholipid synthesis are scattered around the chromosome. With the exception of phosphatidylglycerophosphate phosphatase (pgp), it appears that there is only a single structural gene coding for each enzyme. While control at the level of transcription may occur, there is no evidence for the clustering of related biosynthetic genes into operons (Ref.1).
========================================================================
PlsY/PlsX pathway is an alternative route to a single enzyme PlsB. Apparently PlsY/PlsX/PlsC pathway and not PlsB/PlsC is the most common route to form one of the most important precursor of all phospholipids in all bacteria.

=====PlsX/PlsY pathway – alternative acyltransferase system (for bacteria lacking plsB):====

This is a two-step pathway that utilizes a new fatty acid intermediate for the initiation of phospholipid formation. First, PlsX produces a unique activated fatty acid by catalyzing the synthesis of fatty acyl-phosphate from acyl-acyl carrier protein, and then PlsY transfers the fatty acid from acyl-phosphate to the 1-position of G3P. The PlsX/Y pathway defines the most widely distributed pathway for the initiation of phospholipid formation in bacteria and represents a new target for the development of antibacterial therapeutics.

From Paoletti L, Lu YJ, Schujman GE, de Mendoza D, Rock CO. “Coupling of fatty acid and phospholipid synthesis in Bacillus subtilis” (2007)(Ref.7):

plsX (acyl-acyl carrier protein [ACP]:phosphate acyltransferase), plsY (yneS) (acyl-phosphate:glycerol-phosphate acyltransferase), and plsC (yhdO) (acyl-ACP:1-acylglycerol-phosphate acyltransferase) function in phosphatidic acid formation, the precursor to membrane phospholipids. The physiological functions of these genes was inferred from their in vitro biochemical activities, and this study investigated their roles in gram-positive phospholipid metabolism through the analysis of conditional knockout strains in the Bacillus subtilis model system. The depletion of PlsX led to the cessation of both fatty acid synthesis and phospholipid synthesis. The inactivation of PlsY also blocked phospholipid synthesis, but fatty acid formation continued due to the appearance of acylphosphate intermediates and fatty acids arising from their hydrolysis. Phospholipid synthesis ceased following PlsC depletion, but fatty acid synthesis continued at a high rate, leading to the accumulation of fatty acids arising from the dephosphorylation of 1-acylglycerol-3-P followed by the deacylation of monoacylglycerol. Analysis of glycerol 3-P acylation in B. subtilis membranes showed that PlsY was an acylphosphate-specific acyltransferase, whereas PlsC used only acyl-ACP as an acyl donor. PlsX was found in the soluble fraction of disrupted cells but was associated with the cell membrane in intact organisms. These data establish that PlsX is a key enzyme that coordinates the production of fatty acids and membrane phospholipids in B. subtilis.

======== plsB===================================================

The sn-glycerol-3-phosphate (G3P) acyltransferase catalyzes the first committed step in membrane phospholipid formation and acylates the 1-position of G3P with either acyl-acyl carrier protein (ACP) or acyl-coenzyme A (CoA) thioesters. The G3P acyltransferase in Escherichia coli has been extensively studied and is the membrane-bound product of the plsB gene. Consistent with its position at the start of the phospholipid biosynthetic pathway, the PlsB protein functions as a sensor that monitors the metabolic state of the cell through its allosteric interactions with ATP and guanosine-3',5'-tetraphosphate to coordinate the rate of G3P acylation with macromolecular biosynthesis and cell growth

======= Cardiolipin===========================================

Cardiolipin is an anionic membrane phospholipid. It is present in the plasma membrane of bacteria, whilst, is a marker lipid of mitochondrial membrane in eukaryotes. Along with phosphatidylglycerol, the anionic lipids are important for the biogenesis and function of the mitochondrial membrane.

The difference of cardiolipin biosynthesis between bacteria and eukaryotes lies in the last step. Whereas in bacteria, two molecules of phosphatidylglycerol are condensed to form cardiolipin, in eukaryotes, cardiolipin is formed from one molecule of CDP-diacylglycerol and one molecule of phosphatidylglycerol. In all eukaryotes, cardiolipin biosynthesis occurs in the inner mitochondrial membrane

======= Phosphatidic acid==========================================

Phosphatidic acid (PtdOH) is an essential substrate for enzymes involved in the synthesis of glycerophospholipids and triacylglycerols. PtdOH enters the biosynthetic pathway of phospholipids through a CTP-dependent activation catalyzed by CDP-diacylglycerol synthase. This enzyme forms CDP-diacylglycerol, which serves as a direct precursor for phosphatidylinositol (PtdIns), phosphatidylglycerol (PtdGro) and cardiolipin (di-PtdGro). In yeast, phosphatidylserine (PtdSer) is also formed from CDP-diacylglycerol, whereas PtdSer of mammalian cells is synthesized by head-group exchange of phosphatidylethanolamine (PtdEtn) or phosphatidylcholine (PtdCho). PtdSer can be decarboxylated to PtdEtn which is finally converted to PtdCho by three methylation steps

Phosphatidic acid (PtdOH) is a key intermediate in glycerolipid biosynthesis. Two different pathways are known for de novo formation of this compound, namely (a) the Gro3P (glycerol 3-phosphate) pathway, and (b) the GrnP (dihydroxyacetone phosphate) pathway. Whereas the former route of PtdOH synthesis is present in bacteria and all types of eukaryotes, the GrnP pathway is restricted to yeast and mammalian cells.

The plsB gene of E. coli encodes a 83-kDa. The enzymatic activity of Gro3P AT was found to be firmly associated with the inner membrane of E. coli with the active site facing the cytosol. Only a small part of this protein, if any, traverses the membrane bilayer.

================NOTES:==========================================

It is possible that gpsA, glpA, and glpD are able to perform the same function, therefore presence of one of the above enzymes complete the pathway.
Note: cdh, according to the KEGG map reversed the formation of CDP-diacylglycerol. Absence of that enzyme does not influence the formation major glycerophospholipids such as: Cardiolipin, phosphatidyl-glycerophosphate; phosphatidyl-l-Serine, and phosphatidyl-ethanolamine.

ALDEHYDE DEHYDROGENASE(EC 1.2.1.3)

- Is very similar to Aldehyde Dehydrogenase B (EC 1.2.1.22) in Salmonella and certain
species of Escherichia and Yersinia.
- homologous to glyceraldehyde-3-phosphate dehydrogenase (EC 1.2.1.9) in Streptomyces,
streptococcus, clostridium
--> This may mean that within these organisms, aldehyde dehydrogenase is playing
two functional roles.
- does not appear in Borrelia, Cambylobacter, Thermatoga, Desulfovibrio (no homlogues
found)

======Abbreviations for Glicerophospholipid pathway products:=========

Cardiolipin - Cdl
Phosphatidyl-Glycerophosphate - PGP
Phosphatidyl-l-Serine - PS
Phosphatidyl-Ethanolamine - PE
Phosphatidyl-Glycerol - PG

==========REFERENCES:==================================

1. Athenstaedt K, Daum G. Phosphatidic acid, a key intermediate in lipid metabolism.
Eur J Biochem. 1999 Nov;266(1):1-16. Review. PMID: 10542045;

2. Raetz CR, Dowhan W (1990). Biosynthesis and function of phospholipids in Escherichia coli. J Biol Chem 1990;265(3);1235-8. PMID: 2404013

3.Spoering, A. L., Vulic, M., Lewis, K. (2006). GlpD and PlsB Participate in Persister Cell Formation in Escherichia coli. J. Bacteriol. 188: 5136-5144

4.Gonzalez-Baro, M. R., Granger, D. A., Coleman, R. A. (2001). Mitochondrial Glycerol Phosphate Acyltransferase Contains Two Transmembrane Domains with the Active Site in the N-terminal Domain Facing the Cytosol. J. Biol. Chem. 276: 43182-43188.

5.Zheng, Z., Zou, J. (2001). The Initial Step of the Glycerolipid Pathway. IDENTIFICATION OF GLYCEROL 3-PHOSPHATE/DIHYDROXYACETONE PHOSPHATE DUAL SUBSTRATE ACYLTRANSFERASES IN SACCHAROMYCES CEREVISIAE. J. Biol. Chem. 276: 41710-41716.

6. Lu YJ, Zhang YM, Grimes KD, Qi J, Lee RE, Rock CO. Acyl-phosphates initiate membrane phospholipid synthesis in Gram-positive pathogens.Mol Cell. 2006 Sep 1;23(5):765-72.PMID: 16949372

7. Paoletti L, Lu YJ, Schujman GE, de Mendoza D, Rock CO.Coupling of fatty acid and phospholipid synthesis in Bacillus subtilis.J Bacteriol. 2007 Aug;189(16):5816-24. Epub 2007 Jun 8.PMID: 17557823

8. Yoshimura M, Oshima T, Ogasawara N. Involvement of the YneS/YgiH and PlsX proteins in phospholipid biosynthesis in both Bacillus subtilis and Escherichia coli. BMC Microbiol. 2007 Jul 24;7:69.PMID: 17645809.

9. Zhang YM, Rock CO. Thematic review series: Glycerolipids. Acyltransferases in bacterial glycerophospholipid synthesis. J Lipid Res. 2008 Sep;49(9):1867-74. Review. PMID: 18369234.

10. H. Shindou and T. Shimizu. Acyl-CoA:Lysophospholipid Acyltransferases J. Biol. Chem., January 2, 2009; 284(1): 1 - 5. PMID: 18718904




ScenarioInput CompoundsOutput CompoundsPaint on MapStatus in 240292.3



Glycerophospholipid metabolism (link to KEGG)Glycerolipid metabolism (link to KEGG)

Literature:
Thematic review series: Glycerolipids. Acyltransferases in bacterial glycerophospholipid synthesis. Zhang YM Journal of lipid research 2008 Sep, PMID 18369234
Coupling of fatty acid and phospholipid synthesis in Bacillus subtilis. Paoletti L Journal of bacteriology 2007 Aug, PMID 17557823
[Therapy of caries profunda]. Oehler V Stomatologie der DDR 1981 May, PMID 6949372
Phosphatidic acid, a key intermediate in lipid metabolism. Athenstaedt K European journal of biochemistry 1999 Nov, PMID 10542045
Biosynthesis and function of phospholipids in Escherichia coli. Raetz CR The Journal of biological chemistry 1990 Jan 25, PMID 2404013
High alveolar surface tension increases clearance of technetium 99m diethylenetriamine-pentaacetic acid. Nieman G The Journal of thoracic and cardiovascular surgery 1990 Jul, PMID 1694937

These are the curators' notes on the SEED subsystem Glycerolipid and Glycerophospholipid Metabolism in Bacteria.